Fluid forces shape the embryonic heart: insights from zebrafish
Fluid forces shape the embryonic heart: insights from zebrafish. Pragya Sidhwani, et al. Curr Top Dev Biol. 2019;132:395-416. PMC6394863, Figure 6:

During AVC development, oscillatory flow activates mechanosensitive calcium channels Trpp2 and Trpv4 in the endocardium, which then promote klf2a expression (). In addition, flow-induced Heg1 represses klf2a expression in conjunction with the CCM complex, establishing a feedback loop for klf2a (; ). Klf2a, in turn, regulates wnt9b expression in the endocardium () and Fibronectin deposition in the extracellular matrix (ECM) (). At the same time, flow-induced miR-21 represses receptor tyrosine kinase signaling by targeting sprty2 (). Meanwhile, during ventricle emergence, function-dependent miR-143 inhibits retinoic acid signaling in the endocardium () and targets Adducin3 in the myocardium (). Mechanical forces also activate Notch signaling in the endocardium, which further induces expression of the Erbb2 ligand nrg1 (). During trabeculation, cardiac function regulates nrg2a () and erbb2 expression (), as well as Wwtr1 localization (). The Nrg/Erbb2 pathway can further affect Notch signaling in cardiomyocytes (Jiménez-Amilburu et al., 2016) and regulate Wwtr1 localization, which can also activate Notch signaling ().

Text mining of the figure suggests these Homo sapiens genes: TRPV4, HEG1, CCM2, NRG1, KIF2A, WNT9B, ERBB2, WWTR1
